Glabranin
KEGG compound C09752

[Properties]
- Formula: C20H20O4
- Exact mass: 324.1362
- Mol weight: 324.37

[Classification]
- Lipids > PK  Polyketides > PK12 Flavonoids > PK1214 Flavanones
- Phytochemical compounds > Flavonoids > Flavonoids > Flavanones

[Cross-references]
- CAS: 41983-91-9
- PubChem: 11940
- ChEBI: 5368
- LIPIDMAPS: LMPK12140164
- KNApSAcK: C00000965
- J-GLOBAL: J742.819G
